TAT deficiency in tyrosine degradation
KEGG network element N00711, Homo sapiens
Type: Variant

Definition
Tyr -- TAT*

Steps
1. The mutant TAT* fails to act on Tyr (L-Tyrosine).

Variants
6898v1 (TAT*)  TAT deficiency

Metabolites
L-Tyrosine (C00082)

Genes
TAT; tyrosine aminotransferase (GeneID 6898)

Network maps
Phenylalanine and tyrosine metabolism (nt06016)

Diseases
Tyrosinemia (H00165)

References
Natt E et al. Point mutations in the tyrosine aminotransferase gene in tyrosinemia type II. Proc Natl Acad Sci U S A 89:9297-301 (1992) PMID:1357662
